Organism: Acetivibrio thermocellus (strain ATCC 27405 / DSM 1237 / JCM 9322 / NBRC 103400 / NCIMB 10682 / NRRL B-4536 / VPI 7372) (Clostridium thermocellum)

Member: Beta-glucosidase A, gene bglA (Cthe_0212), UniProt P26208, EC 3.2.1.21
  Hydrolysis of terminal, non-reducing beta-D-glucosyl residues with release of beta-D-glucose.
Member: Thermostable beta-glucosidase B, gene bglB (Cthe_1256), UniProt P14002, EC 3.2.1.21
  Hydrolysis of terminal, non-reducing beta-D-glucosyl residues with release of beta-D-glucose.
Member: Endoglucanase C, gene celC (Cthe_2807), UniProt A3DJ77, EC 3.2.1.4
  Endohydrolysis of (1->4)-beta-D-glucosidic linkages in cellulose, lichenin and cereal beta-D-glucans.
  Function: This enzyme catalyzes the endohydrolysis of 1,4-beta-glucosidic linkages in cellulose, lichenin and cereal beta-D-glucans.
Member: Cellulase/esterase CelE, gene celE (Cthe_0797), UniProt P10477, EC 3.2.1.4, 3.1.1.-, 3.1.1.72
  Endohydrolysis of (1->4)-beta-D-glucosidic linkages in cellulose, lichenin and cereal beta-D-glucans. PMID:1991028, PMID:3066698
  Deacetylation of xylans and xylo-oligosaccharides. PMID:19338387
  Regulation: Esterase activity of the CE2 module is inhibited when this domain binds to cellohexaose or beta-glucan.
  Location: Secreted
  Function: Multifunctional enzyme involved in the degradation of plant cell wall polysaccharides. Displays endoglucanase activity against carboxymethyl cellulose (CMC) and barley beta-glucan (PubMed:1991028, PubMed:3066698). Also catalyzes the deacetylation of acetylated birchwood xylan and glucomannan, with a preference for the latter, and of the synthetic substrate 4-nitrophenyl acetate (4-NPAc) (PubMed:19338387).
  Evidence for the pathway: experimental (PMID:3066698)
Member: Endoglucanase 1, gene celI (Cthe_0040), UniProt Q02934, EC 3.2.1.4
  Endohydrolysis of (1->4)-beta-D-glucosidic linkages in cellulose, lichenin and cereal beta-D-glucans.
  Function: This enzyme catalyzes the endohydrolysis of 1,4-beta-glucosidic linkages in cellulose, lichenin and cereal beta-D-glucans. Principally active against barley beta-glucan.

Pathway: cellulose degradation (glycan metabolism) in Acetivibrio thermocellus (strain ATCC 27405 / DSM 1237 / JCM 9322 / NBRC 103400 / NCIMB 10682 / NRRL B-4536 / VPI 7372) (Clostridium thermocellum).
